gibberellin inactivation I (2β-hydroxylation)

Organism: Arabidopsis thaliana
Source: AraCyc 15.0

Identifier: PWY-102
Synonyms: gibberellin 2β-hydroxylation
Pathway class: Gibberellin Degradation; Gibberellin Inactivation; Metabolic Clusters
Evidence: experimental
References: PMID 10200325

Summary:
General information: At the time of this review, over 130 fully characterized gibberellins (starting with GA1 [PMID 5638147]) have been identified in more than a hundred vascular plant species, seven bacteria and seven fungi [PMID 11986764]. Of these gibberellins only a few have biological activity. Many of the GAs identified early in the history of the discovery of these hormones are the ones which possess the highest biological activity. These include GA1, GA3, GA4, GA5, GA6 and GA7. GA1 is the most active GA for stem elongation in Zea mays and Pisum sativum, while GA4 is the most active GA in Cucurbitaceae and in Arabidopsis thaliana. GA3 (gibberellic acid), on the other hand, has been identified in more than 40 plants and is the major GA in the fungus Gibberella fujikuroi. GA3 is used commercially to promote seed germination, stem elongation and fruit growth. In Lolium, GA5 and GA6 have been shown to enhance flowering, whilst GA1 and GA4 enhanced stem elongation [PMID 12475622].

Gibberellins are diterpenes which, in higher plants, are synthesized in the plastids from glyceraldehyde-3-phosphate and pyruvate via the isopentenyl diphosphate (IPP). They all have either 19 or 20 carbon units grouped into either four or five ring systems (see C20 skeleton and C19 skeleton, respectively). The fifth ring is a lactone ring. GAs containing a tetracyclic ent-gibberellane structure (C20 skeleton) are called C20-GAs, whereas GAs containing a pentacyclic 20-nor-ent-gibberellane structure (C19 skeleton) are called C19-GAs. C20-GAs do not usually have biological activity but can be metabolized to active C19-GAs (note that not all C19-GAs are bioactive).

Gibberellins are believed to be synthesized in young tissues of the shoot and also the developing seed. It is uncertain whether young root tissues also produce gibberellins. There is also some evidence that leaves may be the source of some biosynthesis.

Active gibberellins show many physiological effects, each depending on the type of gibberellin present as well as the species of plant. Some of the physiological processes stimulated by gibberellins are: i) stimulation of stem elongation by stimulating cell division and elongation, ii) stimulation of bolting/flowering in response to long days, iii) interruption of seed dormancy in plants requiring stratification or light to induce germination, iv) stimulation of enzyme production (α-amylases) in germinating cereal grains for mobilization of seed reserves, v) induction of maleness in dioecious flowers (sex expression), vi) parthenocarpic (seedless) fruit development, and vii) delay of senescence in leaves and citrus fruits.

Certain commercial chemicals which are used to stunt growth do so in part because they block the synthesis of gibberellins. Some of these chemicals are phosphon D, amo-1618, cycocel, ancymidol and paclobutrazol (more inhibitors of GA biosynthesis can be found in ). During active growth, the plant will maintain gibberellin homeostasis by metabolizing most gibberellins by rapid hydroxylation to inactive conjugates. Active gibberellin A3 is degraded much slower which helps to explain the symptoms observed in the disease bakanae caused by the rice pathogen Gibberella fujikuroi. This pathogen produces large amounts of GA3 which it secretes. Inactive conjugates might be stored or translocated via the phloem and xylem before their release (activation) at the proper time and in the proper tissue.

This pathway and its enzymes: The irreversible deactivation of GAs is achieved by 2β-hydroxylation of the active form. This reaction is performed by dioxygenases known as gibberellin 2-oxidases (GA 2-oxidases) which are essential for effective regulation of GA concentration in planta. In some tissues such as the cotyledons and the testae of some developing seeds, 2β-hydroxylation is pushed further to form a ketone, hence giving rise to compounds known as 'GA-catabolites'. These catabolites appear as dicarboxylic acids with an open lactone ring. It has however been postulated that this open form might be artefactual and the result of the analytical procedure. Study of recombinant GA 2-oxidases expressed in E.coli showed that ketone formation is relatively inefficient and only occurs when the enzymes is present at high concentrations. Deactivation of gibberellins by 2β-hydroxylation is not observed in Gibberella fujikuroi.

Reaction steps:
1. gibberellin A4 + 2-oxoglutarate + oxygen => gibberellin A34 + succinate + CO2 (EC 1.14.11; RXN-6550)
   enzyme: gibberellin 4 2-oxidase, encoded by GA2ox4 (AT1G47990.1); evidence: experimental, PMID 16139211
   enzyme: gibberellin 4 2-beta-dioxygenase, encoded by GA2ox6 (AT1G02400.1); evidence: experimental, PMID 18805991, 15084721
   enzyme: gibberellin 4 2-oxidase, encoded by GA2ox3 (AT2G34555.1), GA2ox2 (AT1G30040.1), GA2ox1 (AT1G78440.1); evidence: experimental, PMID 10200325
2. gibberellin A34 + 2-oxoglutarate + oxygen => H+ + gibberellin A34-catabolite + succinate + CO2 + H2O (EC 1.14.11; RXN-292)
   enzyme: gibberellin 34 2-oxidase, encoded by GA2ox3 (AT2G34555.1), GA2ox2 (AT1G30040.1); evidence: experimental, PMID 10200325
3. gibberellin A9 + 2-oxoglutarate + oxygen => gibberellin A51 + succinate + CO2 (EC 1.14.11; RXN-171)
   enzyme: gibberellin 9 2-oxidase, encoded by GA2ox1 (AT1G78440.1), GA2ox2 (AT1G30040.1), GA2ox3 (AT2G34555.1); evidence: experimental, PMID 10200325
   enzyme: gibberellin 9 2-beta-dioxygenase, encoded by GA2ox6 (AT1G02400.1); evidence: experimental, PMID 18805991
   enzyme: gibberellin 9 2-oxidase, encoded by GA2ox4 (AT1G47990.1); evidence: experimental, PMID 16139211
4. gibberellin A51 + 2-oxoglutarate + oxygen => H+ + gibberellin A51-catabolite + succinate + CO2 + H2O (EC 1.14.11; RXN-172)
   enzyme: C19 gibberellin 2-oxidase, encoded by GA2ox3 (AT2G34555.1); evidence: computational
   enzyme: gibberellin 51 2-oxidase, encoded by GA2ox2 (AT1G30040.1); evidence: experimental, PMID 10200325
5. gibberellin A20 + 2-oxoglutarate + oxygen => gibberellin A29 + succinate + CO2 (EC 1.14.11; RXN-113)
   enzyme: gibberellin 20 2-oxidase, encoded by GA2ox4 (AT1G47990.1); evidence: experimental, PMID 16139211
   enzyme: gibberellin 20 2-oxidase, encoded by GA2ox3 (AT2G34555.1), GA2ox1 (AT1G78440.1), GA2ox2 (AT1G30040.1); evidence: experimental, PMID 10200325
   enzyme: gibberellin 20 2-beta-dioxygenase, encoded by GA2ox6 (AT1G02400.1); evidence: experimental, PMID 18805991, 15084721
6. gibberellin A29 + 2-oxoglutarate + oxygen => H+ + gibberellin A29-catabolite + succinate + CO2 + H2O (EC 1.14.11; RXN-114)
   no enzyme is linked to this step in the database
7. gibberellin A1 + 2-oxoglutarate + oxygen => gibberellin A8 + succinate + CO2 (EC 1.14.11.13; RXN-115)
   enzyme: gibberellin 1 2-oxidase, encoded by GA2ox2 (AT1G30040.1), GA2ox3 (AT2G34555.1), GA2ox1 (AT1G78440.1); evidence: experimental, PMID 10200325
   enzyme: gibberellin 2β-dioxygenase, encoded by AT3G11150.1, GA2ox8 (AT4G21200.1), AT2G38500.1, GA2ox7 (AT1G50960.1), AT5G58660.1; evidence: computational
   enzyme: gibberellin 1 2-oxidase, encoded by GA2ox4 (AT1G47990.1); evidence: experimental, PMID 16139211
   enzyme: gibberellin 1 2-beta-dioxygenase, encoded by GA2ox6 (AT1G02400.1); evidence: experimental, PMID 18805991, 15084721
8. gibberellin A8 + 2-oxoglutarate + oxygen => H+ + gibberellin A8-catabolite + succinate + CO2 + H2O (EC 1.14.11; RXN-118)
   enzyme: C-19 gibberellin 2-oxidase, encoded by GA2ox2 (AT1G30040.1); evidence: computational
   enzyme: gibberellin 8 2-oxidase, encoded by GA2ox3 (AT2G34555.1); evidence: experimental, PMID 10200325
9. 2 H+ + gibberellin A44 (closed lactone form) + 2-oxoglutarate + oxygen => gibberellin A98 + succinate + CO2 (EC 1.14.11; RXN-886)
   no enzyme is linked to this step in the database
10. gibberellin A53 + 2-oxoglutarate + oxygen => gibberellin A97 + succinate + CO2 (EC 1.14.11; RXN-991)
   enzyme: gibberellin53 2-oxidase, encoded by GA2ox7 (AT1G50960.1), GA2ox8 (AT4G21200.1); evidence: experimental, PMID 12509528
   enzyme: AT2G38500.1, encoded by AT2G38500.1; evidence: computational
   enzyme: oxidoreductase, acting on paired donors, with incorporation or reduction of molecular oxygen, 2-oxoglutarate as one donor, and incorporation of one atom each of oxygen into both donors, encoded by AT5G58660.1; evidence: computational
   enzyme: gibberellin A53,2-oxoglutarate:oxygen oxidoreductase, encoded by AT3G47190.1; evidence: computational
11. gibberellin A12 + 2-oxoglutarate + oxygen => gibberellin A110 + succinate + CO2 (EC 1.14.11; RXN-947)
   enzyme: oxidoreductase, acting on paired donors, with incorporation or reduction of molecular oxygen, 2-oxoglutarate as one donor, and incorporation of one atom each of oxygen into both donors, encoded by AT5G58660.1; evidence: computational
   enzyme: gibberellin12 2-oxidase, encoded by GA2ox7 (AT1G50960.1), GA2ox8 (AT4G21200.1); evidence: experimental, PMID 12509528
   enzyme: AT2G38500.1, encoded by AT2G38500.1; evidence: computational
   enzyme: gibberellin A12,2-oxoglutarate:oxygen oxidoreductase, encoded by AT3G47190.1; evidence: computational

Genes (11): GA2OX4, GA2OX6, ATGA2OX3, GA2OX2, ATGA2OX1, AT3G11150, GA2OX8, AT2G38500, GA2OX7, AT5G58660, AT3G47190
